# 5-oxopent-3-ene-1,2,5-tricarboxylate carboxy-lyase
KEGG reaction R04133

Equation
5-Carboxy-2-oxohept-3-enedioate <=> 2-Oxohept-3-enedioate + CO2

Compounds
CO2 (C00011, CO2)
2-Oxohept-3-enedioate (C03063, C7H8O5)
5-Carboxy-2-oxohept-3-enedioate (C04052, C8H8O7)

Substrate-product pairs
2-Oxohept-3-enedioate / 5-Carboxy-2-oxohept-3-enedioate (RC01084)

Enzymes
5-oxopent-3-ene-1,2,5-tricarboxylate decarboxylase (EC 4.1.1.68)

Cross-references
RHEA: 14400
